Regulog: yybP-ykoY - Burkholderia
Species: Burkholderia
Database: RegPrecise 3
Regulator family: RF00080
Regulator type: RNA regulatory element
Genomes: Burkholderia mallei ATCC 23344 (1 genes); Burkholderia xenovorans LB400 (2 genes); Burkholderia vietnamiensis G4 (2 genes); Burkholderia pseudomallei K96243 (1 genes); Burkholderia cepacia AMMD (2 genes); Burkholderia phymatum STM815 (1 genes); Burkholderia sp. 383 (2 genes); Burkholderia glumae BGR1 (1 genes)

Regulated gene orthologs, most conserved first:
- COG2119 (Probable transmembrane protein): 7 of 8 genomes (BMA0464, Bxe_A0925, Bcep1808_0937, BPSL2542, Bamb_0880, Bphy_0688, Bcep18194_A4128)
- COG0530 (Inner membrane protein YrbG, predicted calcium/sodium:proton antiporter): 5 of 8 genomes (Bxe_A0089, Bcep1808_3943, Bamb_5184, Bcep18194_B2770, bglu_2g18590)
